# Glycerol-3-phosphate dehydrogenase [NAD+], cytoplasmic (gene GPD1, UniProt Q5EA88, BMDBP00931) (part 10 of 47)

Organism: Bos taurus

## Pathways
Cardiolipin Biosynthesis CL(18:1(9Z)/18:1(9Z)/22:5(4Z,7Z,10Z,13Z,16Z)/22:5(4Z,7Z,10Z,13Z,16Z)) (SMP0079272); Cardiolipin Biosynthesis CL(18:1(9Z)/18:1(9Z)/22:5(4Z,7Z,10Z,13Z,16Z)/22:5(7Z,10Z,13Z,16Z,19Z)) (SMP0079273); Cardiolipin Biosynthesis CL(18:1(9Z)/18:1(9Z)/22:5(4Z,7Z,10Z,13Z,16Z)/22:6(4Z,7Z,10Z,13Z,16Z,19Z)) (SMP0079274); Cardiolipin Biosynthesis CL(18:1(9Z)/18:1(9Z)/22:5(7Z,10Z,13Z,16Z,19Z)/16:0) (SMP0079275); Cardiolipin Biosynthesis CL(18:1(9Z)/18:1(9Z)/22:5(7Z,10Z,13Z,16Z,19Z)/16:1(9Z)) (SMP0079276); Cardiolipin Biosynthesis CL(18:1(9Z)/18:1(9Z)/22:5(7Z,10Z,13Z,16Z,19Z)/18:0) (SMP0079277); Cardiolipin Biosynthesis CL(18:1(9Z)/18:1(9Z)/22:5(7Z,10Z,13Z,16Z,19Z)/18:1(11Z)) (SMP0079278); Cardiolipin Biosynthesis CL(18:1(9Z)/18:1(9Z)/22:5(7Z,10Z,13Z,16Z,19Z)/18:1(9Z)) (SMP0079279); Cardiolipin Biosynthesis CL(18:1(9Z)/18:1(9Z)/22:5(7Z,10Z,13Z,16Z,19Z)/18:2(9Z,12Z)) (SMP0079280); Cardiolipin Biosynthesis CL(18:1(9Z)/18:1(9Z)/22:5(7Z,10Z,13Z,16Z,19Z)/20:4(5Z,8Z,11Z,14Z)) (SMP0079281); Cardiolipin Biosynthesis CL(18:1(9Z)/18:1(9Z)/22:5(7Z,10Z,13Z,16Z,19Z)/22:5(4Z,7Z,10Z,13Z,16Z)) (SMP0079282); Cardiolipin Biosynthesis CL(18:1(9Z)/18:1(9Z)/22:5(7Z,10Z,13Z,16Z,19Z)/22:5(7Z,10Z,13Z,16Z,19Z)) (SMP0079283); Cardiolipin Biosynthesis CL(18:1(9Z)/18:1(9Z)/22:5(7Z,10Z,13Z,16Z,19Z)/22:6(4Z,7Z,10Z,13Z,16Z,19Z)) (SMP0079284); Cardiolipin Biosynthesis CL(18:1(9Z)/18:1(9Z)/22:6(4Z,7Z,10Z,13Z,16Z,19Z)/16:0) (SMP0079285); Cardiolipin Biosynthesis CL(18:1(9Z)/18:1(9Z)/22:6(4Z,7Z,10Z,13Z,16Z,19Z)/16:1(9Z)) (SMP0079286); Cardiolipin Biosynthesis CL(18:1(9Z)/18:1(9Z)/22:6(4Z,7Z,10Z,13Z,16Z,19Z)/18:0) (SMP0079287); Cardiolipin Biosynthesis CL(18:1(9Z)/18:1(9Z)/22:6(4Z,7Z,10Z,13Z,16Z,19Z)/18:1(11Z)) (SMP0079288); Cardiolipin Biosynthesis CL(18:1(9Z)/18:1(9Z)/22:6(4Z,7Z,10Z,13Z,16Z,19Z)/18:1(9Z)) (SMP0079289); Cardiolipin Biosynthesis CL(18:1(9Z)/18:1(9Z)/22:6(4Z,7Z,10Z,13Z,16Z,19Z)/18:2(9Z,12Z)) (SMP0079290); Cardiolipin Biosynthesis CL(18:1(9Z)/18:1(9Z)/22:6(4Z,7Z,10Z,13Z,16Z,19Z)/20:4(5Z,8Z,11Z,14Z)) (SMP0079291); Cardiolipin Biosynthesis CL(18:1(9Z)/18:1(9Z)/22:6(4Z,7Z,10Z,13Z,16Z,19Z)/22:5(4Z,7Z,10Z,13Z,16Z)) (SMP0079292); Cardiolipin Biosynthesis CL(18:1(9Z)/18:1(9Z)/22:6(4Z,7Z,10Z,13Z,16Z,19Z)/22:5(7Z,10Z,13Z,16Z,19Z)) (SMP0079293); Cardiolipin Biosynthesis CL(18:1(9Z)/18:1(9Z)/22:6(4Z,7Z,10Z,13Z,16Z,19Z)/22:6(4Z,7Z,10Z,13Z,16Z,19Z)) (SMP0079294); Cardiolipin Biosynthesis CL(18:1(9Z)/18:2(9Z,12Z)/18:1(9Z)/18:2(9Z,12Z)) (SMP0079295); Cardiolipin Biosynthesis CL(18:1(9Z)/18:2(9Z,12Z)/18:1(9Z)/20:4(5Z,8Z,11Z,14Z)) (SMP0079296); Cardiolipin Biosynthesis CL(18:1(9Z)/18:2(9Z,12Z)/18:1(9Z)/22:5(4Z,7Z,10Z,13Z,16Z)) (SMP0079297); Cardiolipin Biosynthesis CL(18:1(9Z)/18:2(9Z,12Z)/18:1(9Z)/22:5(7Z,10Z,13Z,16Z,19Z)) (SMP0079298); Cardiolipin Biosynthesis CL(18:1(9Z)/18:2(9Z,12Z)/18:1(9Z)/22:6(4Z,7Z,10Z,13Z,16Z,19Z)) (SMP0079299); Cardiolipin Biosynthesis CL(18:1(9Z)/18:2(9Z,12Z)/18:2(9Z,12Z)/16:0) (SMP0079300); Cardiolipin Biosynthesis CL(18:1(9Z)/18:2(9Z,12Z)/18:2(9Z,12Z)/16:1(9Z)) (SMP0079301); Cardiolipin Biosynthesis CL(18:1(9Z)/18:2(9Z,12Z)/18:2(9Z,12Z)/18:0) (SMP0079302); Cardiolipin Biosynthesis CL(18:1(9Z)/18:2(9Z,12Z)/18:2(9Z,12Z)/18:1(11Z)) (SMP0079303); Cardiolipin Biosynthesis CL(18:1(9Z)/18:2(9Z,12Z)/18:2(9Z,12Z)/18:1(9Z)) (SMP0079304); Cardiolipin Biosynthesis CL(18:1(9Z)/18:2(9Z,12Z)/18:2(9Z,12Z)/18:2(9Z,12Z)) (SMP0079305); Cardiolipin Biosynthesis CL(18:1(9Z)/18:2(9Z,12Z)/18:2(9Z,12Z)/20:4(5Z,8Z,11Z,14Z)) (SMP0079306); Cardiolipin Biosynthesis CL(18:1(9Z)/18:2(9Z,12Z)/18:2(9Z,12Z)/22:5(4Z,7Z,10Z,13Z,16Z)) (SMP0079307); Cardiolipin Biosynthesis CL(18:1(9Z)/18:2(9Z,12Z)/18:2(9Z,12Z)/22:5(7Z,10Z,13Z,16Z,19Z)) (SMP0079308); Cardiolipin Biosynthesis CL(18:1(9Z)/18:2(9Z,12Z)/18:2(9Z,12Z)/22:6(4Z,7Z,10Z,13Z,16Z,19Z)) (SMP0079309); Cardiolipin Biosynthesis CL(18:1(9Z)/18:2(9Z,12Z)/20:4(5Z,8Z,11Z,14Z)/18:1(11Z)) (SMP0079310); Cardiolipin Biosynthesis CL(18:1(9Z)/18:2(9Z,12Z)/20:4(5Z,8Z,11Z,14Z)/18:1(9Z)) (SMP0079311); Cardiolipin Biosynthesis CL(18:1(9Z)/18:2(9Z,12Z)/20:4(5Z,8Z,11Z,14Z)/18:2(9Z,12Z)) (SMP0079312); Cardiolipin Biosynthesis CL(18:1(9Z)/18:2(9Z,12Z)/20:4(5Z,8Z,11Z,14Z)/20:4(5Z,8Z,11Z,14Z)) (SMP0079313); Cardiolipin Biosynthesis CL(18:1(9Z)/18:2(9Z,12Z)/22:5(4Z,7Z,10Z,13Z,16Z)/18:1(11Z)) (SMP0079314); Cardiolipin Biosynthesis CL(18:1(9Z)/18:2(9Z,12Z)/22:5(4Z,7Z,10Z,13Z,16Z)/18:1(9Z)) (SMP0079315); Cardiolipin Biosynthesis CL(18:1(9Z)/18:2(9Z,12Z)/22:5(4Z,7Z,10Z,13Z,16Z)/18:2(9Z,12Z)) (SMP0079316); Cardiolipin Biosynthesis CL(18:1(9Z)/18:2(9Z,12Z)/22:5(4Z,7Z,10Z,13Z,16Z)/22:5(4Z,7Z,10Z,13Z,16Z)) (SMP0079317); Cardiolipin Biosynthesis CL(18:1(9Z)/18:2(9Z,12Z)/22:5(4Z,7Z,10Z,13Z,16Z)/22:5(7Z,10Z,13Z,16Z,19Z)) (SMP0079318); Cardiolipin Biosynthesis CL(18:1(9Z)/18:2(9Z,12Z)/22:5(7Z,10Z,13Z,16Z,19Z)/18:1(11Z)) (SMP0079319); Cardiolipin Biosynthesis CL(18:1(9Z)/18:2(9Z,12Z)/22:5(7Z,10Z,13Z,16Z,19Z)/18:1(9Z)) (SMP0079320); Cardiolipin Biosynthesis CL(18:1(9Z)/18:2(9Z,12Z)/22:5(7Z,10Z,13Z,16Z,19Z)/18:2(9Z,12Z)) (SMP0079321); Cardiolipin Biosynthesis CL(18:1(9Z)/18:2(9Z,12Z)/22:5(7Z,10Z,13Z,16Z,19Z)/22:5(4Z,7Z,10Z,13Z,16Z)) (SMP0079322); Cardiolipin Biosynthesis CL(18:1(9Z)/18:2(9Z,12Z)/22:5(7Z,10Z,13Z,16Z,19Z)/22:5(7Z,10Z,13Z,16Z,19Z)) (SMP0079323); Cardiolipin Biosynthesis CL(18:1(9Z)/18:2(9Z,12Z)/22:6(4Z,7Z,10Z,13Z,16Z,19Z)/18:1(11Z)) (SMP0079324); Cardiolipin Biosynthesis CL(18:1(9Z)/18:2(9Z,12Z)/22:6(4Z,7Z,10Z,13Z,16Z,19Z)/18:1(9Z)) (SMP0079325); Cardiolipin Biosynthesis CL(18:1(9Z)/18:2(9Z,12Z)/22:6(4Z,7Z,10Z,13Z,16Z,19Z)/18:2(9Z,12Z)) (SMP0079326); Cardiolipin Biosynthesis CL(18:1(9Z)/18:2(9Z,12Z)/22:6(4Z,7Z,10Z,13Z,16Z,19Z)/22:6(4Z,7Z,10Z,13Z,16Z,19Z)) (SMP0079327); Cardiolipin Biosynthesis CL(18:1(9Z)/20:4(5Z,8Z,11Z,14Z)/18:1(9Z)/20:4(5Z,8Z,11Z,14Z)) (SMP0079328); Cardiolipin Biosynthesis CL(18:1(9Z)/20:4(5Z,8Z,11Z,14Z)/18:1(9Z)/22:5(4Z,7Z,10Z,13Z,16Z)) (SMP0079329); Cardiolipin Biosynthesis CL(18:1(9Z)/20:4(5Z,8Z,11Z,14Z)/18:1(9Z)/22:5(7Z,10Z,13Z,16Z,19Z)) (SMP0079330); Cardiolipin Biosynthesis CL(18:1(9Z)/20:4(5Z,8Z,11Z,14Z)/18:1(9Z)/22:6(4Z,7Z,10Z,13Z,16Z,19Z)) (SMP0079331); Cardiolipin Biosynthesis CL(18:1(9Z)/20:4(5Z,8Z,11Z,14Z)/18:2(9Z,12Z)/18:1(11Z)) (SMP0079332); Cardiolipin Biosynthesis CL(18:1(9Z)/20:4(5Z,8Z,11Z,14Z)/18:2(9Z,12Z)/18:1(9Z)) (SMP0079333); Cardiolipin Biosynthesis CL(18:1(9Z)/20:4(5Z,8Z,11Z,14Z)/18:2(9Z,12Z)/18:2(9Z,12Z)) (SMP0079334); Cardiolipin Biosynthesis CL(18:1(9Z)/20:4(5Z,8Z,11Z,14Z)/18:2(9Z,12Z)/20:4(5Z,8Z,11Z,14Z)) (SMP0079335); Cardiolipin Biosynthesis CL(18:1(9Z)/20:4(5Z,8Z,11Z,14Z)/20:4(5Z,8Z,11Z,14Z)/16:0) (SMP0079336); Cardiolipin Biosynthesis CL(18:1(9Z)/20:4(5Z,8Z,11Z,14Z)/20:4(5Z,8Z,11Z,14Z)/16:1(9Z)) (SMP0079337); Cardiolipin Biosynthesis CL(18:1(9Z)/20:4(5Z,8Z,11Z,14Z)/20:4(5Z,8Z,11Z,14Z)/18:0) (SMP0079338); Cardiolipin Biosynthesis CL(18:1(9Z)/20:4(5Z,8Z,11Z,14Z)/20:4(5Z,8Z,11Z,14Z)/18:1(11Z)) (SMP0079339); Cardiolipin Biosynthesis CL(18:1(9Z)/20:4(5Z,8Z,11Z,14Z)/20:4(5Z,8Z,11Z,14Z)/18:1(9Z)) (SMP0079340); Cardiolipin Biosynthesis CL(18:1(9Z)/20:4(5Z,8Z,11Z,14Z)/20:4(5Z,8Z,11Z,14Z)/18:2(9Z,12Z)) (SMP0079341); Cardiolipin Biosynthesis CL(18:1(9Z)/20:4(5Z,8Z,11Z,14Z)/20:4(5Z,8Z,11Z,14Z)/20:4(5Z,8Z,11Z,14Z)) (SMP0079342); Cardiolipin Biosynthesis CL(18:1(9Z)/20:4(5Z,8Z,11Z,14Z)/20:4(5Z,8Z,11Z,14Z)/22:5(4Z,7Z,10Z,13Z,16Z)) (SMP0079343); Cardiolipin Biosynthesis CL(18:1(9Z)/20:4(5Z,8Z,11Z,14Z)/20:4(5Z,8Z,11Z,14Z)/22:5(7Z,10Z,13Z,16Z,19Z)) (SMP0079344); Cardiolipin Biosynthesis CL(18:1(9Z)/20:4(5Z,8Z,11Z,14Z)/20:4(5Z,8Z,11Z,14Z)/22:6(4Z,7Z,10Z,13Z,16Z,19Z)) (SMP0079345); Cardiolipin Biosynthesis CL(18:1(9Z)/20:4(5Z,8Z,11Z,14Z)/22:5(4Z,7Z,10Z,13Z,16Z)/18:1(11Z)) (SMP0079346); Cardiolipin Biosynthesis CL(18:1(9Z)/20:4(5Z,8Z,11Z,14Z)/22:5(4Z,7Z,10Z,13Z,16Z)/18:1(9Z)) (SMP0079347); Cardiolipin Biosynthesis CL(18:1(9Z)/20:4(5Z,8Z,11Z,14Z)/22:5(4Z,7Z,10Z,13Z,16Z)/20:4(5Z,8Z,11Z,14Z)) (SMP0079348); Cardiolipin Biosynthesis CL(18:1(9Z)/20:4(5Z,8Z,11Z,14Z)/22:5(4Z,7Z,10Z,13Z,16Z)/22:5(4Z,7Z,10Z,13Z,16Z)) (SMP0079349); Cardiolipin Biosynthesis CL(18:1(9Z)/20:4(5Z,8Z,11Z,14Z)/22:5(4Z,7Z,10Z,13Z,16Z)/22:5(7Z,10Z,13Z,16Z,19Z)) (SMP0079350); Cardiolipin Biosynthesis CL(18:1(9Z)/20:4(5Z,8Z,11Z,14Z)/22:5(7Z,10Z,13Z,16Z,19Z)/18:1(11Z)) (SMP0079351); Cardiolipin Biosynthesis CL(18:1(9Z)/20:4(5Z,8Z,11Z,14Z)/22:5(7Z,10Z,13Z,16Z,19Z)/18:1(9Z)) (SMP0079352); Cardiolipin Biosynthesis CL(18:1(9Z)/20:4(5Z,8Z,11Z,14Z)/22:5(7Z,10Z,13Z,16Z,19Z)/20:4(5Z,8Z,11Z,14Z)) (SMP0079353); Cardiolipin Biosynthesis CL(18:1(9Z)/20:4(5Z,8Z,11Z,14Z)/22:5(7Z,10Z,13Z,16Z,19Z)/22:5(4Z,7Z,10Z,13Z,16Z)) (SMP0079354); Cardiolipin Biosynthesis CL(18:1(9Z)/20:4(5Z,8Z,11Z,14Z)/22:5(7Z,10Z,13Z,16Z,19Z)/22:5(7Z,10Z,13Z,16Z,19Z)) (SMP0079355); Cardiolipin Biosynthesis CL(18:1(9Z)/20:4(5Z,8Z,11Z,14Z)/22:6(4Z,7Z,10Z,13Z,16Z,19Z)/18:1(11Z)) (SMP0079356); Cardiolipin Biosynthesis CL(18:1(9Z)/20:4(5Z,8Z,11Z,14Z)/22:6(4Z,7Z,10Z,13Z,16Z,19Z)/18:1(9Z)) (SMP0079357); Cardiolipin Biosynthesis CL(18:1(9Z)/20:4(5Z,8Z,11Z,14Z)/22:6(4Z,7Z,10Z,13Z,16Z,19Z)/20:4(5Z,8Z,11Z,14Z)) (SMP0079358); Cardiolipin Biosynthesis CL(18:1(9Z)/20:4(5Z,8Z,11Z,14Z)/22:6(4Z,7Z,10Z,13Z,16Z,19Z)/22:6(4Z,7Z,10Z,13Z,16Z,19Z)) (SMP0079359); Cardiolipin Biosynthesis CL(18:1(9Z)/22:5(4Z,7Z,10Z,13Z,16Z)/18:1(9Z)/22:5(4Z,7Z,10Z,13Z,16Z)) (SMP0079360); Cardiolipin Biosynthesis CL(18:1(9Z)/22:5(4Z,7Z,10Z,13Z,16Z)/18:1(9Z)/22:5(7Z,10Z,13Z,16Z,19Z)) (SMP0079361); Cardiolipin Biosynthesis CL(18:1(9Z)/22:5(4Z,7Z,10Z,13Z,16Z)/18:1(9Z)/22:6(4Z,7Z,10Z,13Z,16Z,19Z)) (SMP0079362); Cardiolipin Biosynthesis CL(18:1(9Z)/22:5(4Z,7Z,10Z,13Z,16Z)/18:2(9Z,12Z)/18:1(11Z)) (SMP0079363); Cardiolipin Biosynthesis CL(18:1(9Z)/22:5(4Z,7Z,10Z,13Z,16Z)/18:2(9Z,12Z)/18:1(9Z)) (SMP0079364); Cardiolipin Biosynthesis CL(18:1(9Z)/22:5(4Z,7Z,10Z,13Z,16Z)/18:2(9Z,12Z)/18:2(9Z,12Z)) (SMP0079365); Cardiolipin Biosynthesis CL(18:1(9Z)/22:5(4Z,7Z,10Z,13Z,16Z)/18:2(9Z,12Z)/22:5(4Z,7Z,10Z,13Z,16Z)) (SMP0079366); Cardiolipin Biosynthesis CL(18:1(9Z)/22:5(4Z,7Z,10Z,13Z,16Z)/18:2(9Z,12Z)/22:5(7Z,10Z,13Z,16Z,19Z)) (SMP0079367); Cardiolipin Biosynthesis CL(18:1(9Z)/22:5(4Z,7Z,10Z,13Z,16Z)/20:4(5Z,8Z,11Z,14Z)/18:1(11Z)) (SMP0079368); Cardiolipin Biosynthesis CL(18:1(9Z)/22:5(4Z,7Z,10Z,13Z,16Z)/20:4(5Z,8Z,11Z,14Z)/18:1(9Z)) (SMP0079369); Cardiolipin Biosynthesis CL(18:1(9Z)/22:5(4Z,7Z,10Z,13Z,16Z)/20:4(5Z,8Z,11Z,14Z)/20:4(5Z,8Z,11Z,14Z)) (SMP0079370); Cardiolipin Biosynthesis CL(18:1(9Z)/22:5(4Z,7Z,10Z,13Z,16Z)/20:4(5Z,8Z,11Z,14Z)/22:5(4Z,7Z,10Z,13Z,16Z)) (SMP0079371); Cardiolipin Biosynthesis CL(18:1(9Z)/22:5(4Z,7Z,10Z,13Z,16Z)/20:4(5Z,8Z,11Z,14Z)/22:5(7Z,10Z,13Z,16Z,19Z)) (SMP0079372); Cardiolipin Biosynthesis CL(18:1(9Z)/22:5(4Z,7Z,10Z,13Z,16Z)/22:5(4Z,7Z,10Z,13Z,16Z)/16:0) (SMP0079373); Cardiolipin Biosynthesis CL(18:1(9Z)/22:5(4Z,7Z,10Z,13Z,16Z)/22:5(4Z,7Z,10Z,13Z,16Z)/16:1(9Z)) (SMP0079374); Cardiolipin Biosynthesis CL(18:1(9Z)/22:5(4Z,7Z,10Z,13Z,16Z)/22:5(4Z,7Z,10Z,13Z,16Z)/18:0) (SMP0079375); Cardiolipin Biosynthesis CL(18:1(9Z)/22:5(4Z,7Z,10Z,13Z,16Z)/22:5(4Z,7Z,10Z,13Z,16Z)/18:1(11Z)) (SMP0079376); Cardiolipin Biosynthesis CL(18:1(9Z)/22:5(4Z,7Z,10Z,13Z,16Z)/22:5(4Z,7Z,10Z,13Z,16Z)/18:1(9Z)) (SMP0079377); Cardiolipin Biosynthesis CL(18:1(9Z)/22:5(4Z,7Z,10Z,13Z,16Z)/22:5(4Z,7Z,10Z,13Z,16Z)/18:2(9Z,12Z)) (SMP0079378); Cardiolipin Biosynthesis CL(18:1(9Z)/22:5(4Z,7Z,10Z,13Z,16Z)/22:5(4Z,7Z,10Z,13Z,16Z)/20:4(5Z,8Z,11Z,14Z)) (SMP0079379); Cardiolipin Biosynthesis CL(18:1(9Z)/22:5(4Z,7Z,10Z,13Z,16Z)/22:5(4Z,7Z,10Z,13Z,16Z)/22:5(4Z,7Z,10Z,13Z,16Z)) (SMP0079380); Cardiolipin Biosynthesis CL(18:1(9Z)/22:5(4Z,7Z,10Z,13Z,16Z)/22:5(4Z,7Z,10Z,13Z,16Z)/22:5(7Z,10Z,13Z,16Z,19Z)) (SMP0079381); Cardiolipin Biosynthesis CL(18:1(9Z)/22:5(4Z,7Z,10Z,13Z,16Z)/22:5(4Z,7Z,10Z,13Z,16Z)/22:6(4Z,7Z,10Z,13Z,16Z,19Z)) (SMP0079382); Cardiolipin Biosynthesis CL(18:1(9Z)/22:5(4Z,7Z,10Z,13Z,16Z)/22:5(7Z,10Z,13Z,16Z,19Z)/16:0) (SMP0079383); Cardiolipin Biosynthesis CL(18:1(9Z)/22:5(4Z,7Z,10Z,13Z,16Z)/22:5(7Z,10Z,13Z,16Z,19Z)/16:1(9Z)) (SMP0079384); Cardiolipin Biosynthesis CL(18:1(9Z)/22:5(4Z,7Z,10Z,13Z,16Z)/22:5(7Z,10Z,13Z,16Z,19Z)/18:0) (SMP0079385); Cardiolipin Biosynthesis CL(18:1(9Z)/22:5(4Z,7Z,10Z,13Z,16Z)/22:5(7Z,10Z,13Z,16Z,19Z)/18:1(11Z)) (SMP0079386); Cardiolipin Biosynthesis CL(18:1(9Z)/22:5(4Z,7Z,10Z,13Z,16Z)/22:5(7Z,10Z,13Z,16Z,19Z)/18:1(9Z)) (SMP0079387); Cardiolipin Biosynthesis CL(18:1(9Z)/22:5(4Z,7Z,10Z,13Z,16Z)/22:5(7Z,10Z,13Z,16Z,19Z)/18:2(9Z,12Z)) (SMP0079388); Cardiolipin Biosynthesis CL(18:1(9Z)/22:5(4Z,7Z,10Z,13Z,16Z)/22:5(7Z,10Z,13Z,16Z,19Z)/20:4(5Z,8Z,11Z,14Z)) (SMP0079389); Cardiolipin Biosynthesis CL(18:1(9Z)/22:5(4Z,7Z,10Z,13Z,16Z)/22:5(7Z,10Z,13Z,16Z,19Z)/22:5(4Z,7Z,10Z,13Z,16Z)) (SMP0079390); Cardiolipin Biosynthesis CL(18:1(9Z)/22:5(4Z,7Z,10Z,13Z,16Z)/22:5(7Z,10Z,13Z,16Z,19Z)/22:5(7Z,10Z,13Z,16Z,19Z)) (SMP0079391); Cardiolipin Biosynthesis CL(18:1(9Z)/22:5(4Z,7Z,10Z,13Z,16Z)/22:5(7Z,10Z,13Z,16Z,19Z)/22:6(4Z,7Z,10Z,13Z,16Z,19Z)) (SMP0079392); Cardiolipin Biosynthesis CL(18:1(9Z)/22:5(4Z,7Z,10Z,13Z,16Z)/22:6(4Z,7Z,10Z,13Z,16Z,19Z)/18:1(11Z)) (SMP0079393); Cardiolipin Biosynthesis CL(18:1(9Z)/22:5(4Z,7Z,10Z,13Z,16Z)/22:6(4Z,7Z,10Z,13Z,16Z,19Z)/18:1(9Z)) (SMP0079394); Cardiolipin Biosynthesis CL(18:1(9Z)/22:5(4Z,7Z,10Z,13Z,16Z)/22:6(4Z,7Z,10Z,13Z,16Z,19Z)/22:5(4Z,7Z,10Z,13Z,16Z)) (SMP0079395); Cardiolipin Biosynthesis CL(18:1(9Z)/22:5(4Z,7Z,10Z,13Z,16Z)/22:6(4Z,7Z,10Z,13Z,16Z,19Z)/22:5(7Z,10Z,13Z,16Z,19Z)) (SMP0079396); Cardiolipin Biosynthesis CL(18:1(9Z)/22:5(4Z,7Z,10Z,13Z,16Z)/22:6(4Z,7Z,10Z,13Z,16Z,19Z)/22:6(4Z,7Z,10Z,13Z,16Z,19Z)) (SMP0079397); Cardiolipin Biosynthesis CL(18:1(9Z)/22:5(7Z,10Z,13Z,16Z,19Z)/18:1(9Z)/22:5(7Z,10Z,13Z,16Z,19Z)) (SMP0079398); Cardiolipin Biosynthesis CL(18:1(9Z)/22:5(7Z,10Z,13Z,16Z,19Z)/18:1(9Z)/22:6(4Z,7Z,10Z,13Z,16Z,19Z)) (SMP0079399); Cardiolipin Biosynthesis CL(18:1(9Z)/22:5(7Z,10Z,13Z,16Z,19Z)/18:2(9Z,12Z)/18:1(11Z)) (SMP0079400); Cardiolipin Biosynthesis CL(18:1(9Z)/22:5(7Z,10Z,13Z,16Z,19Z)/18:2(9Z,12Z)/18:1(9Z)) (SMP0079401); Cardiolipin Biosynthesis CL(18:1(9Z)/22:5(7Z,10Z,13Z,16Z,19Z)/18:2(9Z,12Z)/18:2(9Z,12Z)) (SMP0079402); Cardiolipin Biosynthesis CL(18:1(9Z)/22:5(7Z,10Z,13Z,16Z,19Z)/18:2(9Z,12Z)/22:5(4Z,7Z,10Z,13Z,16Z)) (SMP0079403); Cardiolipin Biosynthesis CL(18:1(9Z)/22:5(7Z,10Z,13Z,16Z,19Z)/18:2(9Z,12Z)/22:5(7Z,10Z,13Z,16Z,19Z)) (SMP0079404); Cardiolipin Biosynthesis CL(18:1(9Z)/22:5(7Z,10Z,13Z,16Z,19Z)/20:4(5Z,8Z,11Z,14Z)/18:1(11Z)) (SMP0079405); Cardiolipin Biosynthesis CL(18:1(9Z)/22:5(7Z,10Z,13Z,16Z,19Z)/20:4(5Z,8Z,11Z,14Z)/18:1(9Z)) (SMP0079406); Cardiolipin Biosynthesis CL(18:1(9Z)/22:5(7Z,10Z,13Z,16Z,19Z)/20:4(5Z,8Z,11Z,14Z)/20:4(5Z,8Z,11Z,14Z)) (SMP0079407); Cardiolipin Biosynthesis CL(18:1(9Z)/22:5(7Z,10Z,13Z,16Z,19Z)/20:4(5Z,8Z,11Z,14Z)/22:5(4Z,7Z,10Z,13Z,16Z)) (SMP0079408); Cardiolipin Biosynthesis CL(18:1(9Z)/22:5(7Z,10Z,13Z,16Z,19Z)/20:4(5Z,8Z,11Z,14Z)/22:5(7Z,10Z,13Z,16Z,19Z)) (SMP0079409); Cardiolipin Biosynthesis CL(18:1(9Z)/22:5(7Z,10Z,13Z,16Z,19Z)/22:5(4Z,7Z,10Z,13Z,16Z)/16:0) (SMP0079410); Cardiolipin Biosynthesis CL(18:1(9Z)/22:5(7Z,10Z,13Z,16Z,19Z)/22:5(4Z,7Z,10Z,13Z,16Z)/16:1(9Z)) (SMP0079411); Cardiolipin Biosynthesis CL(18:1(9Z)/22:5(7Z,10Z,13Z,16Z,19Z)/22:5(4Z,7Z,10Z,13Z,16Z)/18:0) (SMP0079412); Cardiolipin Biosynthesis CL(18:1(9Z)/22:5(7Z,10Z,13Z,16Z,19Z)/22:5(4Z,7Z,10Z,13Z,16Z)/18:1(11Z)) (SMP0079413); Cardiolipin Biosynthesis CL(18:1(9Z)/22:5(7Z,10Z,13Z,16Z,19Z)/22:5(4Z,7Z,10Z,13Z,16Z)/18:1(9Z)) (SMP0079414); Cardiolipin Biosynthesis CL(18:1(9Z)/22:5(7Z,10Z,13Z,16Z,19Z)/22:5(4Z,7Z,10Z,13Z,16Z)/18:2(9Z,12Z)) (SMP0079415); Cardiolipin Biosynthesis CL(18:1(9Z)/22:5(7Z,10Z,13Z,16Z,19Z)/22:5(4Z,7Z,10Z,13Z,16Z)/20:4(5Z,8Z,11Z,14Z)) (SMP0079416); Cardiolipin Biosynthesis CL(18:1(9Z)/22:5(7Z,10Z,13Z,16Z,19Z)/22:5(4Z,7Z,10Z,13Z,16Z)/22:5(4Z,7Z,10Z,13Z,16Z)) (SMP0079417); Cardiolipin Biosynthesis CL(18:1(9Z)/22:5(7Z,10Z,13Z,16Z,19Z)/22:5(4Z,7Z,10Z,13Z,16Z)/22:5(7Z,10Z,13Z,16Z,19Z)) (SMP0079418); Cardiolipin Biosynthesis CL(18:1(9Z)/22:5(7Z,10Z,13Z,16Z,19Z)/22:5(4Z,7Z,10Z,13Z,16Z)/22:6(4Z,7Z,10Z,13Z,16Z,19Z)) (SMP0079419); Cardiolipin Biosynthesis CL(18:1(9Z)/22:5(7Z,10Z,13Z,16Z,19Z)/22:5(7Z,10Z,13Z,16Z,19Z)/16:0) (SMP0079420); Cardiolipin Biosynthesis CL(18:1(9Z)/22:5(7Z,10Z,13Z,16Z,19Z)/22:5(7Z,10Z,13Z,16Z,19Z)/16:1(9Z)) (SMP0079421); Cardiolipin Biosynthesis CL(18:1(9Z)/22:5(7Z,10Z,13Z,16Z,19Z)/22:5(7Z,10Z,13Z,16Z,19Z)/18:0) (SMP0079422); Cardiolipin Biosynthesis CL(18:1(9Z)/22:5(7Z,10Z,13Z,16Z,19Z)/22:5(7Z,10Z,13Z,16Z,19Z)/18:1(11Z)) (SMP0079423); Cardiolipin Biosynthesis CL(18:1(9Z)/22:5(7Z,10Z,13Z,16Z,19Z)/22:5(7Z,10Z,13Z,16Z,19Z)/18:1(9Z)) (SMP0079424); Cardiolipin Biosynthesis CL(18:1(9Z)/22:5(7Z,10Z,13Z,16Z,19Z)/22:5(7Z,10Z,13Z,16Z,19Z)/18:2(9Z,12Z)) (SMP0079425); Cardiolipin Biosynthesis CL(18:1(9Z)/22:5(7Z,10Z,13Z,16Z,19Z)/22:5(7Z,10Z,13Z,16Z,19Z)/20:4(5Z,8Z,11Z,14Z)) (SMP0079426); Cardiolipin Biosynthesis CL(18:1(9Z)/22:5(7Z,10Z,13Z,16Z,19Z)/22:5(7Z,10Z,13Z,16Z,19Z)/22:5(4Z,7Z,10Z,13Z,16Z)) (SMP0079427); Cardiolipin Biosynthesis CL(18:1(9Z)/22:5(7Z,10Z,13Z,16Z,19Z)/22:5(7Z,10Z,13Z,16Z,19Z)/22:5(7Z,10Z,13Z,16Z,19Z)) (SMP0079428); Cardiolipin Biosynthesis CL(18:1(9Z)/22:5(7Z,10Z,13Z,16Z,19Z)/22:5(7Z,10Z,13Z,16Z,19Z)/22:6(4Z,7Z,10Z,13Z,16Z,19Z)) (SMP0079429); Cardiolipin Biosynthesis CL(18:1(9Z)/22:5(7Z,10Z,13Z,16Z,19Z)/22:6(4Z,7Z,10Z,13Z,16Z,19Z)/18:1(11Z)) (SMP0079430); Cardiolipin Biosynthesis CL(18:1(9Z)/22:5(7Z,10Z,13Z,16Z,19Z)/22:6(4Z,7Z,10Z,13Z,16Z,19Z)/18:1(9Z)) (SMP0079431); Cardiolipin Biosynthesis CL(18:1(9Z)/22:5(7Z,10Z,13Z,16Z,19Z)/22:6(4Z,7Z,10Z,13Z,16Z,19Z)/22:5(4Z,7Z,10Z,13Z,16Z)) (SMP0079432); Cardiolipin Biosynthesis CL(18:1(9Z)/22:5(7Z,10Z,13Z,16Z,19Z)/22:6(4Z,7Z,10Z,13Z,16Z,19Z)/22:5(7Z,10Z,13Z,16Z,19Z)) (SMP0079433); Cardiolipin Biosynthesis CL(18:1(9Z)/22:5(7Z,10Z,13Z,16Z,19Z)/22:6(4Z,7Z,10Z,13Z,16Z,19Z)/22:6(4Z,7Z,10Z,13Z,16Z,19Z)) (SMP0079434); Cardiolipin Biosynthesis CL(18:1(9Z)/22:6(4Z,7Z,10Z,13Z,16Z,19Z)/18:1(9Z)/22:6(4Z,7Z,10Z,13Z,16Z,19Z)) (SMP0079435); Cardiolipin Biosynthesis CL(18:1(9Z)/22:6(4Z,7Z,10Z,13Z,16Z,19Z)/18:2(9Z,12Z)/18:1(11Z)) (SMP0079436); Cardiolipin Biosynthesis CL(18:1(9Z)/22:6(4Z,7Z,10Z,13Z,16Z,19Z)/18:2(9Z,12Z)/18:1(9Z)) (SMP0079437); Cardiolipin Biosynthesis CL(18:1(9Z)/22:6(4Z,7Z,10Z,13Z,16Z,19Z)/18:2(9Z,12Z)/18:2(9Z,12Z)) (SMP0079438); Cardiolipin Biosynthesis CL(18:1(9Z)/22:6(4Z,7Z,10Z,13Z,16Z,19Z)/18:2(9Z,12Z)/22:6(4Z,7Z,10Z,13Z,16Z,19Z)) (SMP0079439); Cardiolipin Biosynthesis CL(18:1(9Z)/22:6(4Z,7Z,10Z,13Z,16Z,19Z)/20:4(5Z,8Z,11Z,14Z)/18:1(11Z)) (SMP0079440); Cardiolipin Biosynthesis CL(18:1(9Z)/22:6(4Z,7Z,10Z,13Z,16Z,19Z)/20:4(5Z,8Z,11Z,14Z)/18:1(9Z)) (SMP0079441); Cardiolipin Biosynthesis CL(18:1(9Z)/22:6(4Z,7Z,10Z,13Z,16Z,19Z)/20:4(5Z,8Z,11Z,14Z)/20:4(5Z,8Z,11Z,14Z)) (SMP0079442); Cardiolipin Biosynthesis CL(18:1(9Z)/22:6(4Z,7Z,10Z,13Z,16Z,19Z)/20:4(5Z,8Z,11Z,14Z)/22:6(4Z,7Z,10Z,13Z,16Z,19Z)) (SMP0079443); Cardiolipin Biosynthesis CL(18:1(9Z)/22:6(4Z,7Z,10Z,13Z,16Z,19Z)/22:5(4Z,7Z,10Z,13Z,16Z)/18:1(11Z)) (SMP0079444); Cardiolipin Biosynthesis CL(18:1(9Z)/22:6(4Z,7Z,10Z,13Z,16Z,19Z)/22:5(4Z,7Z,10Z,13Z,16Z)/18:1(9Z)) (SMP0079445); Cardiolipin Biosynthesis CL(18:1(9Z)/22:6(4Z,7Z,10Z,13Z,16Z,19Z)/22:5(4Z,7Z,10Z,13Z,16Z)/22:5(4Z,7Z,10Z,13Z,16Z)) (SMP0079446); Cardiolipin Biosynthesis CL(18:1(9Z)/22:6(4Z,7Z,10Z,13Z,16Z,19Z)/22:5(4Z,7Z,10Z,13Z,16Z)/22:5(7Z,10Z,13Z,16Z,19Z)) (SMP0079447); Cardiolipin Biosynthesis CL(18:1(9Z)/22:6(4Z,7Z,10Z,13Z,16Z,19Z)/22:5(4Z,7Z,10Z,13Z,16Z)/22:6(4Z,7Z,10Z,13Z,16Z,19Z)) (SMP0079448); Cardiolipin Biosynthesis CL(18:1(9Z)/22:6(4Z,7Z,10Z,13Z,16Z,19Z)/22:5(7Z,10Z,13Z,16Z,19Z)/18:1(11Z)) (SMP0079449); Cardiolipin Biosynthesis CL(18:1(9Z)/22:6(4Z,7Z,10Z,13Z,16Z,19Z)/22:5(7Z,10Z,13Z,16Z,19Z)/18:1(9Z)) (SMP0079450); Cardiolipin Biosynthesis CL(18:1(9Z)/22:6(4Z,7Z,10Z,13Z,16Z,19Z)/22:5(7Z,10Z,13Z,16Z,19Z)/22:5(4Z,7Z,10Z,13Z,16Z)) (SMP0079451); Cardiolipin Biosynthesis CL(18:1(9Z)/22:6(4Z,7Z,10Z,13Z,16Z,19Z)/22:5(7Z,10Z,13Z,16Z,19Z)/22:5(7Z,10Z,13Z,16Z,19Z)) (SMP0079452); Cardiolipin Biosynthesis CL(18:1(9Z)/22:6(4Z,7Z,10Z,13Z,16Z,19Z)/22:5(7Z,10Z,13Z,16Z,19Z)/22:6(4Z,7Z,10Z,13Z,16Z,19Z)) (SMP0079453); Cardiolipin Biosynthesis CL(18:1(9Z)/22:6(4Z,7Z,10Z,13Z,16Z,19Z)/22:6(4Z,7Z,10Z,13Z,16Z,19Z)/16:0) (SMP0079454); Cardiolipin Biosynthesis CL(18:1(9Z)/22:6(4Z,7Z,10Z,13Z,16Z,19Z)/22:6(4Z,7Z,10Z,13Z,16Z,19Z)/16:1(9Z)) (SMP0079455); Cardiolipin Biosynthesis CL(18:1(9Z)/22:6(4Z,7Z,10Z,13Z,16Z,19Z)/22:6(4Z,7Z,10Z,13Z,16Z,19Z)/18:0) (SMP0079456); Cardiolipin Biosynthesis CL(18:1(9Z)/22:6(4Z,7Z,10Z,13Z,16Z,19Z)/22:6(4Z,7Z,10Z,13Z,16Z,19Z)/18:1(11Z)) (SMP0079457); Cardiolipin Biosynthesis CL(18:1(9Z)/22:6(4Z,7Z,10Z,13Z,16Z,19Z)/22:6(4Z,7Z,10Z,13Z,16Z,19Z)/18:1(9Z)) (SMP0079458); Cardiolipin Biosynthesis CL(18:1(9Z)/22:6(4Z,7Z,10Z,13Z,16Z,19Z)/22:6(4Z,7Z,10Z,13Z,16Z,19Z)/18:2(9Z,12Z)) (SMP0079459); Cardiolipin Biosynthesis CL(18:1(9Z)/22:6(4Z,7Z,10Z,13Z,16Z,19Z)/22:6(4Z,7Z,10Z,13Z,16Z,19Z)/20:4(5Z,8Z,11Z,14Z)) (SMP0079460); Cardiolipin Biosynthesis CL(18:1(9Z)/22:6(4Z,7Z,10Z,13Z,16Z,19Z)/22:6(4Z,7Z,10Z,13Z,16Z,19Z)/22:5(4Z,7Z,10Z,13Z,16Z)) (SMP0079461); Cardiolipin Biosynthesis CL(18:1(9Z)/22:6(4Z,7Z,10Z,13Z,16Z,19Z)/22:6(4Z,7Z,10Z,13Z,16Z,19Z)/22:5(7Z,10Z,13Z,16Z,19Z)) (SMP0079462); Cardiolipin Biosynthesis CL(18:1(9Z)/22:6(4Z,7Z,10Z,13Z,16Z,19Z)/22:6(4Z,7Z,10Z,13Z,16Z,19Z)/22:6(4Z,7Z,10Z,13Z,16Z,19Z)) (SMP0079463); Cardiolipin Biosynthesis CL(18:2(9Z,12Z)/16:0/18:2(9Z,12Z)/16:0) (SMP0079464); Cardiolipin Biosynthesis CL(18:2(9Z,12Z)/16:0/18:2(9Z,12Z)/16:1(9Z)) (SMP0079465); Cardiolipin Biosynthesis CL(18:2(9Z,12Z)/16:0/18:2(9Z,12Z)/18:0) (SMP0079466); Cardiolipin Biosynthesis CL(18:2(9Z,12Z)/16:0/18:2(9Z,12Z)/18:1(11Z)) (SMP0079467); Cardiolipin Biosynthesis CL(18:2(9Z,12Z)/16:0/18:2(9Z,12Z)/18:1(9Z)) (SMP0079468); Cardiolipin Biosynthesis CL(18:2(9Z,12Z)/16:0/18:2(9Z,12Z)/18:2(9Z,12Z)) (SMP0079469); Cardiolipin Biosynthesis CL(18:2(9Z,12Z)/16:0/18:2(9Z,12Z)/20:4(5Z,8Z,11Z,14Z)) (SMP0079470); Cardiolipin Biosynthesis CL(18:2(9Z,12Z)/16:0/18:2(9Z,12Z)/22:5(4Z,7Z,10Z,13Z,16Z)) (SMP0079471)